Reaction: Tetrachloroethene + 2 H+ <=> Trichloroethene + Hydrochloric acid
KEGG reaction R05499

Equation
Tetrachloroethene + 2 H+ <=> Trichloroethene + Hydrochloric acid

Compounds
- H+ (C00080, H)
- Hydrochloric acid (C01327, HCl)
- Tetrachloroethene (C06789, C2Cl4)
- Trichloroethene (C06790, C2HCl3)

Substrate-product pairs
- Tetrachloroethene / Trichloroethene (RC00268)

Pathways
- Chloroalkane and chloroalkene degradation (map00625)
- Metabolic pathways (map01100)
- Microbial metabolism in diverse environments (map01120)

Enzymes
- 1.97.1.9 selenate reductase (cytochrome c) (EC 1.21.99.5)

Orthologs
- tetrachloroethene reductive dehalogenase (pceA, K21647)
- tetrachloroethene reductive dehalogenase membrane anchor (pceB, K21648)

Comment
- tetrachloroethene reductive dehalogenase
